Compound: 8-Methyl-6-nonenoic acid
KEGG compound C18202

[Properties]
* Formula: C10H18O2
* Exact mass: 170.1307
* Mol weight: 170.25

[Reactions]
* 2-Methylpropanoyl-CoA + 3 Malonyl-CoA <=> 8-Methyl-6-nonenoic acid (R09090)
* 8-Methyl-6-nonenoic acid <=> (6E)-8-Methylnon-6-enoyl-CoA (R12628)

[Pathways]
* Biosynthesis of various alkaloids (map00996)
* Biosynthesis of alkaloids derived from shikimate pathway (map01063)
* Metabolic pathways (map01100)
* Biosynthesis of secondary metabolites (map01110)

[Classification]
* Lipids > FA  Fatty acyls > FA01 Fatty Acids and Conjugates > FA0102 Branched fatty acids

[Cross-references]
* PubChem: 96024417
* ChEBI: 81581
* LIPIDMAPS: LMFA01030994
* J-GLOBAL: J2.322.049K
